A compound

[Properties]
  Formula: C23H33N6O18P2R(C5H8O6PR)n

[Reactions]
  tRNA with a 3' cytidine + CTP <=> this compound + Diphosphate (R09384, EC 2.7.7.72)
  this compound + ATP <=> tRNA with a 3' CCA end + Diphosphate (R09386, EC 2.7.7.72)

The compound described above: tRNA with a 3' CC end
KEGG compound C19080
Also called: tRNA with a 3' CC

[Cross-references]
  PubChem: 124489752
  ChEBI: 82205
